Caption: Multi-level specificity analyses for tau-related pathology and autophagy. Arrows connect sub-parts (higher specificity) to part (lower specificity). a) Tau aggregation is a specific instance of protein aggregation, observed in many pathologies []. “Tau” is neurodegenerative-level. Tau filaments are composed of different isoforms: AD filaments contain all six isoforms expressed in the human brain, while progressive supranuclear palsy filaments contain only four-repeat isoforms []. Recent structural studies using cryo-electron microscopy have characterized tau filaments with unique structures associated with disease []. Although a single conformer is described per disease for now, converging evidence suggests that tau strains could be unique to single patients or subsets []. Likewise, the profile of post-translational modifications (PTMs) may be specific to AD and to certain subgroups of AD patients []. Tau seeding activity is different between subtypes of AD patients (slow and fast progressers) [], and four distinct trajectories of tau deposition have been identified in AD []. b) Autophagy is influenced by ageing and nutritional status [], and autophagy dysfunction is observed in many pathologies, including AD []. Genetic alteration of murine autophagy alters neuronal proteostasis, resembling neurodegenerative conditions []. Mammals exhibit three coordinate and partially compensatory forms of autophagy, which differ in lysosomal cargo delivery mechanisms: macroautophagy, chaperone-mediated autophagy (CMA), and microautophagy. Because of more abundant literature on them, we consider only macroautophagy and CMA. There are signatures of autophagy impairments in AD and other diseases at different levels []. Specificity increases between pathways (macroautophagy/CMA) and steps within a given pathway (orange text).
Paper: From Association to Intervention: The Alzheimer’s Disease-Associated Processes and Targets (ADAPT) Ontology. Timothy Daly, et al. J Alzheimers Dis. 2023;94(Suppl 1):S87-S96. PMC10473068, F2
Pathway figure: From Association to Intervention: The Alzheimer’s Disease-Associated Processes and Targets (ADAPT) Ontology
